Organism: Saccharomyces cerevisiae S288C
Source: YMDB

## Reactions of these enzymes among the pathway's metabolites
1. NAD + D-glucitol => NADH + D-Fructose + hydron; enzyme: Sorbitol dehydrogenase 1 (SOR1)
2. D-Fructose + Adenosine triphosphate => Beta-D-Fructose 6-phosphate + Adenosine triphosphate + hydron; enzyme: Hexokinase-2 (HXK2), Hexokinase-1 (HXK1)
3. Beta-D-Fructose 6-phosphate <=> Glucose 6-phosphate; enzyme: Glucose-6-phosphate isomerase (PGI1)
4. Glucose 6-phosphate => β-D-fructofuranose 6-phosphate; enzyme: Glucose-6-phosphate isomerase (PGI1)
5. β-D-fructofuranose 6-phosphate + Adenosine triphosphate => ADP + hydron + D-Fructose 2,6-bisphosphate; enzyme: 6-phosphofructo-2-kinase 2 (PFK27), 6-phosphofructo-2-kinase 1 (PFK26)
6. D-Fructose 2,6-bisphosphate + water => phosphate + β-D-fructofuranose 6-phosphate; enzyme: Fructose-2,6-bisphosphatase (FBP26)
7. β-D-fructofuranose 6-phosphate + Adenosine triphosphate => Adenosine diphosphate + Hydrogen Ion + D-Fructose 2,6-bisphosphate; enzyme: 6-phosphofructo-2-kinase 2 (PFK27), 6-phosphofructo-2-kinase 1 (PFK26)
8. Adenosine triphosphate + D-Fructose => ADP + Beta-D-Fructose 6-phosphate; enzyme: Hexokinase-2 (HXK2), Hexokinase-1 (HXK1), Putative glucokinase-2 (EMI2)
9. D-glucitol + NAD => NADH + hydron + keto-D-fructose; enzyme: Sorbitol dehydrogenase 1 (SOR1)
10. Sucrose + water => D-Fructose + Alpha-D-Glucose; enzyme: Invertase 2 (SUC2)
11. Alpha-D-Glucose + Adenosine triphosphate => Glucose 6-phosphate + ADP; enzyme: Putative glucokinase-2 (EMI2)
12. sucrose-6-phosphate + water => D-Fructose + Beta-D-Glucose 6-phosphate; enzyme: Invertase 2 (SUC2)
13. sucrose-6-phosphate + water <=> D-Fructose + Glucose 6-phosphate; enzyme: Invertase 2 (SUC2)

## Proteins
Fructose-2,6-bisphosphatase (FBP26, YJL155C, P32604); 6-phosphofructo-2-kinase 2 (PFK27, YOL136C, Q12471); 6-phosphofructo-2-kinase 1 (PFK26, YIL107C, P40433); Hexokinase-2 (HXK2, YGL253W, P04807); Hexokinase-1 (HXK1, YFR053C, P04806); Glucose-6-phosphate isomerase (PGI1, YBR196C, P12709); Sorbitol dehydrogenase 1 (SOR1, YJR159W, P35497); Putative glucokinase-2 (EMI2, YDR516C, Q04409); Invertase 2 (SUC2, YIL162W, P00724)

## Metabolites
D-Fructose 2,6-bisphosphate; Adenosine triphosphate; NAD; NADH; Alpha-D-Glucose; Beta-D-Glucose 6-phosphate; D-glucitol; D-Fructose; hydron; water; Sucrose; phosphate; ADP; Glucose 6-phosphate; Beta-D-Fructose 6-phosphate; β-D-fructofuranose 6-phosphate; sucrose-6-phosphate; keto-D-fructose

Pathway: Fructose Metabolism (PW002390)